Metal ion homeostasis (K, Na, Ca, Mg)

Organism: Bacillus subtilis 168
Source: SubtiWiki functional category

Genes and their functions:
- citM (BSU_07610): uptake of citrate and magnesium
   product: Mg2+-citrate transporter
   localization: cell membrane (according to Swiss-Prot)
- mgtE (BSU_13300): magnesium uptake
   product: primary magnesium transporter
   effectors: activity is inhibited by high intracellular Mg2+ concentration [PMID 19798051]; binds c-di-AMP [PMID 31061098]
   localization: cell membrane (according to UniProt)
   essential: yes
- mpfA (BSU_09550): export of magnesium
   product: magnesium efflux pump
   localization: cell membrane (according to UniProt)
- yfjQ (BSU_08000): magnesium uptake
   product: minor magnesium transporter
- yhdT (BSU_09590): unknown
   localization: cell membrane (according to UniProt)
- yqhB (BSU_24750): protection against stress conditions
   localization: cell membrane (according to UniProt)
- yrkA (BSU_26610): unknown
   localization: cell membrane (according to UniProt)
- yugS (BSU_31300): unknown
   localization: cell membrane [PMID 30602489]
- mrpA (BSU_31600): sodium export
   product: Na+/H+ antiporter subunit
   reaction: Na transporter subunit of the Na /H antiporter [PMID 21236240]
   localization: inner spore membrane [PMID 26731423]
   essential: yes
- mrpB (BSU_31610): sodium export
   product: Na+/H+ antiporter subunit
   localization: cell membrane (according to UniProt)
   essential: yes
- mrpC (BSU_31620): sodium export
   product: Na+/H+ antiporter subunit
   localization: cell membrane (according to UniProt)
   essential: yes
- mrpD (BSU_31630): sodium export
   product: Na+/H+ antiporter subunit
   reaction: H+ transporter subunit of the Na+/H+ antiporter [PMID 21236240]
   localization: cell membrane (according to UniProt)
   essential: yes
- mrpE (BSU_31640): sodium export
   product: Na+/H+ antiporter subunit
   localization: cell membrane (according to UniProt)
   essential: yes
- mrpF (BSU_31650): sodium export
   product: Na+/H+ antiporter subunit
   localization: cell membrane (according to UniProt)
   essential: yes
- mrpG (BSU_31660): sodium export
   product: Na+/H+ antiporter subunit
   localization: cell membrane (according to UniProt)
   essential: yes
- natA (BSU_02750): sodium export
   product: Na+ ABC transporter (export) (ATP-binding protein)
   reaction: ATP + H2O + Na+ => ADP + H+ + Na+ + phosphate (according to UniProt)
   localization: membrane associated (via natB) [PMID 10092453]
- natB (BSU_02760): sodium export
   product: Na+ ABC transporter (export) (membrane protein)
   reaction: ATP + H2O + Na+ => ADP + H+ + Na+ + phosphate (according to UniProt)
   localization: cell membrane (according to UniProt)
- natR (BSU_02740): regulation of the natA-natB operon
   product: two-component response regulator
   effectors: phosphorylation likely affects DNA-binding activity
   modification: phosphorylated by natK on an Asp residue
   localization: cytoplasm (according to UniProt)
- nhaC (BSU_09680): pH homeostasis
   product: Na /H  antiporter
   localization: cell membrane (according to UniProt)
- nhaK (BSU_33420): monovalent cation export
   product: cation/H+ antiporter
   reaction: export of Na+, K+, Li+, Rb+
   localization: cell membrane (according to UniProt)
- cpaA (BSU_11640): export of potassium ions
   product: K+/H+ antiporter
   effectors: binds c-di-AMP, which likely activates export activity [PMID 31061098]
   localization: cell membrane (according to UniProt)
- khtS (BSU_09870): control of potassium ion efflux
   product: modulator of khtU activity
   localization: cell membrane (peripheral, cytoplasmic side) [PMID 14987767]
- khtT (BSU_09860): potassium ion efflux
   product: K+/H+ antiporter for K+ efflux
   effectors: binds c-di-AMP, which activates export activity [PMID 33790011, 31061098]
   localization: cell membrane (peripheral) (according to UniProt)
- khtU (BSU_09850): potassium ion efflux
   product: K+/H+ antiporter for K+ efflux
   effectors: potassium export is stimulated by binding of c-di-AMP to khtT [PMID 33790011]
   localization: cell membrane, integral membrane protein (according to UniProt)
- kimA (BSU_04320): potassium uptake
   product: high-affinity K+/H+ symporter
   reaction: K+/H+ symport [PMID 32005818, 28420751]
   effectors: activity is inhibited upon binding of c-di-AMP [PMID 37344476, 31061098]; c-di-AMP binds to the C-terminal cytoplasmic domain of KimA [PMID 37344476]
   kinetics: KM: 215 µM [PMID 32005818]; Vmax 245 nmol min−1 mg−1 [PMID 32005818]
   localization: cell membrane [PMID 30452022]
- ktrA (BSU_31090): potassium uptake
   product: high affinity potassium channel ktrA-ktrB, peripheric membrane component
   reaction: high-affinity uptake of K+ (in complex with ktrB)
   cofactors: Mg2+ (cofactor in the nucleotide-dependent activation of ktrA-ktrB by binding at the intra-dimer ktrA interface site) [PMID 31868587]; Na+, binds at the ATP-ktrA intra-dimer interface, stabilizes the ATP-bound ktrA-ktrB complex and enhances K+ flux activity [PMID 38719864]
   effectors: binds ADP and ATP [PMID 26771197]; activity is inhibited upon binding of c-di-AMP [PMID 30753894, 31061098]; Na+ binding at the ATP-ktrA intra-dimer interface stabilizes the ATP-bound ktrA-ktrB complex and enhances K+ flux activity [PMID 38719864]
   kinetics: the ktrA-ktrB channel has a high affinity for potassium, this is determined by ktrB [PMID 30753894]
   localization: peripheral membrane protein [PMID 12562800]
- ktrB (BSU_31100): potassium uptake
   product: high affinity potassium channel ktrA-ktrB, integral membrane subunit
   reaction: uptake of potassium
   kinetics: the ktrA-ktrB channel has a high affinity for potassium,this is determined by ktrB [PMID 30753894]
- ktrC (BSU_14510): potassium uptake
   product: glutamate-controlled potassium channel ktrC-ktrD, peripheric membrane component
   effectors: binds ADP and ATP [PMID 30753894]; the protein binds c-di-AMP, KD = 30 nM, this results in inhibition of potassium uptake [PMID 30753894]; the affinity of ktrC-ktrD for potassium is strongly increased in the presence of glutamate [PMID 32253343]
   kinetics: the ktrC-KtrD channel has a low affinity for potassium, this is determined by ktrD [PMID 30753894]; the affinity of ktrC-ktrD for potassium is strongly increased in the presence of glutamate (from 0.278 mM to 0.17 mM) [PMID 32253343]
   localization: peripheral membrane protein [PMID 12562800]
- ktrD (BSU_13500): potassium uptake
   product: glutamate-controlled potassium channel ktrC-ktrD, integral membrane subunit
   reaction: uptake of potassium
   effectors: the affinity of ktrC-ktrD for potassium is strongly increased in the presence of glutamate [PMID 32253343]
   kinetics: the ktrC-KtrD channel has a low affinity for potassium,this is determined by KtrD [PMID 30753894]; the affinity of ktrC-ktrD for potassium is strongly increased in the presence of glutamate (the KD for potassium is decreased from 0.278 mM to 0.017 mM) [PMID 32253343]
   localization: integral membrane protein [PMID 12562800]
- yugO (BSU_31322): potassium exporter
   product: potassium channel protein
   localization: inner spore membrane [PMID 26731423]
- chaA (BSU_07920): calcium export
   product: calcium export via proton antiporter
   localization: cell membrane [PMID 30602489, 23798403]
- corA (BSU_24740): unknown
   reaction: there is no indication for an implication of corA in Mg2 uptake (based on mutant phenotypes, failure to complement mutants defective in Mg2 uptake) [PMID 24415722]
   localization: inner spore membrane [PMID 26731423]
- yetJ (BSU_07200): export of calcium, homeostasis
   product: pH-dependent calcium leak
   localization: cell membrane (according to UniProt)
- yloB (BSU_15650): accumulation of calcium in the spore
   product: ATP-driven Ca2+ pump
   EC: 3.6.3.8
   reaction: transport of calcium ions from the mother cell to the forespore [PMID 30602489]; there is no indication for an implication of yloB in Mg2+ uptake (based on mutant phenotypes, failure to complement mutants defective in Mg2+ uptake) [PMID 24415722]; ATP + Ca2+ + H2O => ADP + Ca2+ + H+ + phosphate (according to UniProt)
   localization: cell membrane [PMID 30602489]

Parent categories: Cellular processes > Homeostasis

Sub-categories: Potassium uptake/ export; Magnesium uptake/ efflux; Sodium uptake/ export; Metal ion homeostasis/ Other
